Organism: Shigella boydii serotype 18 (strain CDC 3083-94 / BS512)

Sub-pathway: pyridoxal 5'-phosphate from pyridoxal
Step 1 of 1: Pyridoxine/pyridoxal/pyridoxamine kinase, gene pdxK (SbBS512_E2791), UniProt B2TX08, EC 2.7.1.35
  pyridoxal + ATP = pyridoxal 5'-phosphate + ADP + H(+) [RHEA:10224]
  pyridoxine + ATP = pyridoxine 5'-phosphate + ADP + H(+) [RHEA:25108]
  pyridoxamine + ATP = pyridoxamine 5'-phosphate + ADP + H(+) [RHEA:25104]
  Cofactors: Mg(2+)
  Evidence for the pathway: by sequence model

Sub-pathway: pyridoxamine 5'-phosphate from pyridoxamine
Step 1 of 1: Pyridoxine/pyridoxal/pyridoxamine kinase, gene pdxK (SbBS512_E2791), UniProt B2TX08, EC 2.7.1.35
  pyridoxal + ATP = pyridoxal 5'-phosphate + ADP + H(+) [RHEA:10224]
  pyridoxine + ATP = pyridoxine 5'-phosphate + ADP + H(+) [RHEA:25108]
  pyridoxamine + ATP = pyridoxamine 5'-phosphate + ADP + H(+) [RHEA:25104]
  Cofactors: Mg(2+)
  Evidence for the pathway: by sequence model

Sub-pathway: pyridoxal 5'-phosphate from pyridoxamine 5'-phosphate
Step 1 of 1: Pyridoxine/pyridoxamine 5'-phosphate oxidase, gene pdxH (SbBS512_E1830), UniProt B2U2D8, EC 1.4.3.5
  pyridoxamine 5'-phosphate + O2 + H2O = pyridoxal 5'-phosphate + H2O2 + NH4(+) [RHEA:15817]
  pyridoxine 5'-phosphate + O2 = pyridoxal 5'-phosphate + H2O2 [RHEA:15149]
  Cofactors: FMN
  Function: Catalyzes the oxidation of either pyridoxine 5'-phosphate (PNP) or pyridoxamine 5'-phosphate (PMP) into pyridoxal 5'-phosphate (PLP).
  Evidence for the pathway: by sequence model

Sub-pathway: pyridoxine 5'-phosphate from pyridoxine
Step 1 of 1: Pyridoxine/pyridoxal/pyridoxamine kinase, gene pdxK (SbBS512_E2791), UniProt B2TX08, EC 2.7.1.35
  pyridoxal + ATP = pyridoxal 5'-phosphate + ADP + H(+) [RHEA:10224]
  pyridoxine + ATP = pyridoxine 5'-phosphate + ADP + H(+) [RHEA:25108]
  pyridoxamine + ATP = pyridoxamine 5'-phosphate + ADP + H(+) [RHEA:25104]
  Cofactors: Mg(2+)
  Evidence for the pathway: by sequence model

Sub-pathway: pyridoxal 5'-phosphate from pyridoxine 5'-phosphate
Step 1 of 1: Pyridoxine/pyridoxamine 5'-phosphate oxidase, gene pdxH (SbBS512_E1830), UniProt B2U2D8, EC 1.4.3.5
  pyridoxamine 5'-phosphate + O2 + H2O = pyridoxal 5'-phosphate + H2O2 + NH4(+) [RHEA:15817]
  pyridoxine 5'-phosphate + O2 = pyridoxal 5'-phosphate + H2O2 [RHEA:15149]
  Cofactors: FMN
  Function: Catalyzes the oxidation of either pyridoxine 5'-phosphate (PNP) or pyridoxamine 5'-phosphate (PMP) into pyridoxal 5'-phosphate (PLP).
  Evidence for the pathway: by sequence model

Pathway: pyridoxal 5'-phosphate salvage (cofactor metabolism) in Shigella boydii serotype 18 (strain CDC 3083-94 / BS512).
